EC 1.2.1.3: aldehyde dehydrogenase (NAD+) (BRENDA) (part 9 of 9)

Lee, S.; Park, D.J.; Yoon, J.; Bang, S.H.; Kim, Y.H.; Min, J. Formaldehyde treatment using overexpressed aldehyde dehydrogenase 6 from recombinant Saccharomyces cerevisiae (2018), J. Nanosci. Nanotechnol., 18, 2979-2985 .
Organisms: Saccharomyces cerevisiae, Saccharomyces cerevisiae ATCC 204508
Protein: ALD6 (P54115) [Saccharomyces cerevisiae, Saccharomyces cerevisiae ATCC 204508]
Substrates and products: formaldehyde + NAD+ + H2O -> formate + NADH + H+ [Saccharomyces cerevisiae, Saccharomyces cerevisiae ATCC 204508]; to assess the degree of formaldehyde degradation, luminescence measurements in Vibrio fischeri for formaldehyde toxicity are conducted [Saccharomyces cerevisiae, Saccharomyces cerevisiae ATCC 204508]
Cofactors: NAD+ [Saccharomyces cerevisiae]
Localisation: cytosol [Saccharomyces cerevisiae]
Variants: construction of an ALD6 dominant negative strain that is catalytically inactive, catalytic residues of the ALD6 gene are deleted [Saccharomyces cerevisiae]
Cloning: gene ALD6, functional recombinant overexpression of C-terminally GFP-tagged enzyme from vector pYES2 under control of GAL1 promoter in Saccharomyces cerevisiae strain MBTL-SYL-1 in cytosol [Saccharomyces cerevisiae]
Application: enzyme ALD6 can potentially be used to treat hazardous substances to remove formaldehyde [Saccharomyces cerevisiae]
Names used: ALD6 [Saccharomyces cerevisiae]; aldehyde dehydrogenase 6 [Saccharomyces cerevisiae]

Hayes, K.; Noor, M.; Djeghader, A.; Armshaw, P.; Pembroke, T.; Tofail, S.; Soulimane, T. The quaternary structure of Thermus thermophilus aldehyde dehydrogenase is stabilized by an evolutionary distinct C-terminal arm extension (2018), Sci. Rep., 8, 13327 .
Organisms: Thermus thermophilus, Thermus thermophilus ATCC BAA-163, Thermus thermophilus DSM 7039
Protein: TT_C0513 (Q72KD3) [Thermus thermophilus, Thermus thermophilus ATCC BAA-163, Thermus thermophilus DSM 7039]
Substrates and products: hexanal + NAD+ + H2O -> hexanoate + NADH + H+ [Thermus thermophilus, Thermus thermophilus DSM 7039, Thermus thermophilus ATCC BAA-163]; propanal + NAD+ + H2O -> propionate + NADH + H+ [Thermus thermophilus, Thermus thermophilus DSM 7039, Thermus thermophilus ATCC BAA-163]
Cofactors: NAD+ [Thermus thermophilus]; NADP+ (binding and catalytic residues conformations in ALDHTt, overview) [Thermus thermophilus]
KM: 2.76 mM for propanal (pH 8.0, 50°C, recombinant wild-type enzyme) [Thermus thermophilus]
Function: evolution (enzyme ALDHTt belongs to the ALDH superfamily) [Thermus thermophilus]; enzyme structure analysis and modeling, overview. ALDHTt adopts the ALDH superfamily common structural architecture. The ALDHTt monomer is composed of the three domains common to all ALDHs: (i) The NAD(P)+ binding domain (1-125 + 148-261) comprising a Rossman fold, (ii) the catalytic domain (267-458) and (iii) the oligomerization domain (126-147 + 494-501). (i, ii) are separated by two loops, a short linker loop region containing Glu261 (261-267), required to activate the catalytic cysteine Cys295, and a long inter-domain linker (459-493) harboring the aldehyde anchor loop (464-466). This anchor loop, containing regulatory residues such as the substrate entry channel (SEC) mouth residue and the gating aromatic residue, interacts with the substrate and product. The catalytic and cofactor-binding domains form a central tunnel through the monomer with NAD(P)+ at one side and the classical entrance for substrate on the opposite side. The catalytic residues are deep within the center of the tunnel about 16 A from the cofactor binding site to Glu261 and substrate entry tunnel to the catalytic Cys295. The tunnel is about 5 A in diameter at its widest point [Thermus thermophilus]
Source tissue: 70°C is the best growth temperature of Thermus thermophilus [Thermus thermophilus]
Subunits: the quaternary structure of Thermus thermophilus strain HB27 aldehyde dehydrogenase is stabilized by an evolutionary distinct C-terminal arm extension, the enzyme from Thermus thermophilus strain HB8 lacks this extension [Thermus thermophilus]
pH optimum: 8 (assay at) [Thermus thermophilus]
Temperature optimum: 50 °C (assay at) [Thermus thermophilus]
Crystal structure: purified recombinant enzyme in apoform and in complex with NAD(P)+ and propanal, sitting drop vapor diffusion method, mixing of 20 mg/ml protein in 50 mM Tris-HCl, pH 7.5, 5 mM 2-mercaptoethanol, and 150 mM NaCl, with or without 1 mM NAD(P)+ and 50 mM propanal, with crystallization solution containing 50 mM MOPS, pH 7.5, and 1.2 M ammonium sulfate, 20°C, X-ray diffraction structure determination and analysis [Thermus thermophilus]
Cloning: gene TTC0513, recombinant expression of His-tagged enzyme in Escherichia coli strain BL21 Star (DE3) [Thermus thermophilus]
Purification: recombinant His-tagged enzyme from Escherichia coli strain BL21 Star (DE3) by nickel affinity chromatography, dialysis, ultrafiltration, and gel filtration. ALDHTt is purified from the caa3-oxidase by cation exchange chromatography and ammonium sulfate precipitation [Thermus thermophilus]
Names used: ALDHTt [Thermus thermophilus]; cf. EC 1.2.1.5 [Thermus thermophilus]; TTC0513 [Thermus thermophilus]

Missihoun, T.; Kotchoni, S.; Bartels, D. Aldehyde dehydrogenases function in the homeostasis of pyridine nucleotides in Arabidopsis thaliana (2018), Sci. Rep., 8, 2936 .
Organisms: Arabidopsis thaliana
Protein: ALDH3I1 (Q8W033), ALDH7B4 (Q9SYG7)
Cofactors: NAD+
Function: evolution (the enzyme is a member of Arabidopsis thaliana ALDH family 3); evolution (the enzyme is a member of Arabidopsis thaliana ALDH family 7); malfunction (the combined disruption of ALDH3I1 and ALDH7B4 decreases the cellular NAD(P)H contents and alters the NAD(P)H/NAD(P)+ ratio. The aldh double mutant has higher glucose-6-phosphate dehydrogenase activity and a reduced quantum yield of photosystem II and photosynthetic capacity at relatively high light intensities compared to the wild-type. Mutant KO6 plants accumulate higher levels of reactive oxygen species (ROS) and malondialdehyde (MDA) than the wild-type plants. Disruption of ALDH3I1 and ALDH7B4 affects glutathione metabolism and photosynthesis); physiological function (role of ALDHs as major contributors to the homeostasis of pyridine nucleotides in plants)
Expression: up-regulated (stress-triggered induction of ALDH3I1); up-regulated (stress-triggered induction of ALDH7B4)
Localisation: chloroplast; cytosol
Source tissue: leaf; seedling
Variants: construction of a single ALDH3I1 mutant K06 line and a double T-DNA insertion mutant line K06/62 that is defective in representative members of Arabidopsis thaliana ALDH families 3 and 7, ALDH3I1 and ALDH7B4, by T-DNA insertion. The loss of function of ALDH3I1 and ALDH7B4 leads to a decrease of NAD(P)H, NAD(P)H/NAD(P) ratio, and an alteration of the glutathione pools. The aldh double mutant has higher glucose-6-phosphate dehydrogenase activity than the wild-type, indicating a high demand for reduced pyridine nucleotides. Mutant KO6 plants accumulate higher levels of reactive oxygen species (ROS) and malondialdehyde (MDA) than the wild-type. Moreover, the mutant has a reduced quantum yield of photosystem II and photosynthetic capacity at relatively high light intensities compared to the wild-type. The levels of the total glutathione (reduced + oxidized) and of the reduced to oxidized glutathione ratio (GSH/GSSG) are reduced by 20% and 33% in KO6/62 compared to wild-type, respectively. Phenotype, overview; construction of of a single ALDH7B4 mutant K62 line and a double T-DNA insertion mutant that is defective in representative members of Arabidopsis thaliana ALDH families 3and 7, ALDH3I1 and ALDH7B4, respectively. The loss of function of ALDH3I1 and ALDH7B4 leads to a decrease of NAD(P)H, NAD(P)H/NAD(P) ratio, and an alteration of the glutathione pools. The aldh double mutant has higher glucose-6-phosphate dehydrogenase activity than the wild-type, indicating a high demand for reduced pyridine nucleotides. Mutant K62 plants accumulate higher levels of reactive oxygen species (ROS) and malondialdehyde (MDA) than the wild-type. Moreover, the mutant has a reduced quantum yield of photosystem II and photosynthetic capacity at relatively high light intensities compared to the wild-type. The levels of the total glutathione (reduced + oxidized) and of the reduced to oxidized glutathione ratio (GSH/GSSG) are reduced by 20% and 33% in KO6/62 compared to wild-type, respectively. Phenotype, overview
Names used: ALDH3I1; ALDH7B4